Pathway: L-proline biosynthesis
Organism: Shigella sonnei (strain Ss046)

Class: Amino-acid biosynthesis

Sub-pathway: L-glutamate 5-semialdehyde from L-glutamate
Step 1 of 2: Glutamate 5-kinase, gene proB (SSON_0284), UniProt Q3Z595, EC 2.7.2.11
  L-glutamate + ATP = L-glutamyl 5-phosphate + ADP [RHEA:14877]
  Location: Cytoplasm
  Evidence for the pathway: by sequence model
Step 2 of 2: Gamma-glutamyl phosphate reductase, gene proA (SSON_0285), UniProt Q3Z594, EC 1.2.1.41
  L-glutamate 5-semialdehyde + phosphate + NADP(+) = L-glutamyl 5-phosphate + NADPH + H(+) [RHEA:19541]
  Location: Cytoplasm
  Function: Catalyzes the NADPH-dependent reduction of L-glutamate 5-phosphate into L-glutamate 5-semialdehyde and phosphate. The product spontaneously undergoes cyclization to form 1-pyrroline-5-carboxylate.
  Evidence for the pathway: by sequence model
